Reaction: Na(+) [side 1] + glycine [side 1] + L-arginine [side 2] = Na(+) [side 2] + glycine [side 2] + L-arginine [side 1]
Mass and charge balanced. Transport between compartments.

The same reaction in each source database:
- BiGG: Glycine [cytosol] + Sodium [cytosol] + L-Arginine [extracellular] = L-Arginine [cytosol] + Glycine [extracellular] + Sodium [extracellular]
- VMH: Sodium [extracellular] + Glycine [extracellular] + L-arginine [cytosol] => Sodium [cytosol] + Glycine [cytosol] + L-arginine [extracellular]

Names: Y+LAT2 Utilized transport

Source identifiers: BiGG r1913, VMH r1913
MetaNetX MNXR105825
